Thyroxine
Hypophthalmichthys nobilis, Comparative Toxicogenomics Database, MeSH D013974

Effects on cell and tissue processes:
- [sodium arsenate results in increased positive regulation of thyroid hormone generation] which results in increased abundance of Thyroxine, in Tissues (PMID 26513566)
- [sodium arsenite results in increased positive regulation of thyroid hormone generation] which results in increased abundance of Thyroxine, in Tissues (PMID 26513566)
